Transferases; Acyltransferases; Transferring groups other than amino-acyl groups
Rhea reaction RHEA:79095

Enzyme classification: EC 2.3.1.337, Transferases; Acyltransferases; Transferring groups other than amino-acyl groups
Equation: glycocholate + an L-alpha-amino acid = an N-choloyl-L-alpha-amino acid + glycine
Participants:
- glycocholate: CHEBI:29746; formula C26H42NO6, charge -1; SMILES C[C@H](CCC(=O)NCC(=O)[O-])[C@H]1CC[C@H]2[C@@H]3[C@H](O)C[C@@H]4C[C@H](O)CC[C@]4(C)[C@H]3C[C@H](O)[C@]12C
- an L-alpha-amino acid [L-α-amino acid zwitterion]: CHEBI:59869; formula C2H4NO2R, charge 0; SMILES *[C@H]([NH3+])C(=O)[O-]
- an N-choloyl-L-alpha-amino acid [N-choloyl-L-α-amino acid anion]: CHEBI:229709; formula C26H41NO6R, charge -1; SMILES [1*][C@H](NC(=O)CC[C@@H](C)[C@H]1CC[C@H]2[C@@H]3[C@H](O)C[C@@H]4C[C@H](O)CC[C@]4(C)[C@H]3C[C@H](O)[C@]12C)C(=O)[O-]
- glycine [glycine zwitterion]: CHEBI:57305; formula C2H5NO2, charge 0; SMILES [NH3+]CC(=O)[O-]
Reaction SMILES (left to right): [H][C@@]12C[C@H](O)CC[C@]1(C)[C@@]1([H])C[C@H](O)[C@@]3(C)[C@@]([H])(CC[C@]3([H])[C@H](C)CCC(=O)NCC(=O)[O-])[C@]1([H])[C@H](O)C2.*[C@H]([NH3+])C(=O)[O-]>>[1*][C@H](NC(=O)CC[C@@H](C)[C@@]1([H])CC[C@@]2([H])[C@]3([H])[C@H](O)C[C@]4([H])C[C@H](O)CC[C@]4(C)[C@@]3([H])C[C@H](O)[C@@]21C)C(=O)[O-].[NH3+]CC(=O)[O-]
Status: approved, chemically balanced.
General form of 2 reaction(s):
- glycocholate + L-histidine = L-histidocholate + glycine (RHEA:79107)
- glycocholate + L-arginine = L-arginocholate + glycine (RHEA:79119)

Enzymes curated in Swiss-Prot (2 proteins, 2 organisms):
- Clostridium perfringens (strain 13 / Type A): cbh, Bile salt hydrolase/transferase (P54965; physiological direction left-to-right; experimental; PMID:38326608)
- Lactiplantibacillus plantarum (strain ATCC BAA-793 / NCIMB 8826 / WCFS1) (Lactobacillus plantarum): cbh, Bile salt hydrolase/transferase (Q06115; physiological direction left-to-right; by similarity)

Literature: PMID:38326608, PMID:38326609
